L-dopa(out) + L-leucine(in) = L-dopa(in) + L-leucine(out)
Rhea reaction RHEA:86727

Left side:
- L-dopa [L-dopa zwitterion] (outside): CHEBI:57504; formula C9H11NO4, charge 0; SMILES [NH3+][C@@H](Cc1ccc(O)c(O)c1)C(=O)[O-]
- L-leucine [L-leucine zwitterion] (inside): CHEBI:57427; formula C6H13NO2, charge 0; SMILES CC(C)C[C@H]([NH3+])C(=O)[O-]
Right side:
- L-dopa [L-dopa zwitterion] (inside): CHEBI:57504; formula C9H11NO4, charge 0; SMILES [NH3+][C@@H](Cc1ccc(O)c(O)c1)C(=O)[O-]
- L-leucine [L-leucine zwitterion] (outside): CHEBI:57427; formula C6H13NO2, charge 0; SMILES CC(C)C[C@H]([NH3+])C(=O)[O-]
Reaction SMILES (left to right): [NH3+][C@@H](CC1=CC=C(O)C(O)=C1)C(=O)[O-].CC(C)C[C@H]([NH3+])C(=O)[O-]>>[NH3+][C@@H](CC1=CC=C(O)C(O)=C1)C(=O)[O-].CC(C)C[C@H]([NH3+])C(=O)[O-]
Status: approved, transport across a membrane, chemically balanced.

Enzymes curated in Swiss-Prot (4 proteins, 4 organisms):
- Homo sapiens (Human): SLC7A5, Large neutral amino acids transporter small subunit 1 (Q01650; experimental; PMID:12225859)
- Mus musculus (Mouse): Slc7a5, Large neutral amino acids transporter small subunit 1 (Q9Z127; by similarity)
- Oryctolagus cuniculus (Rabbit): SLC7A5, Large neutral amino acids transporter small subunit 1 (Q7YQK4; by similarity)
- Rattus norvegicus (Rat): Slc7a5, Large neutral amino acids transporter small subunit 1 (Q63016; by similarity)

Literature: PMID:12225859
